Regulon: LldR regulon
Organism: Desulfohalobium retbaense DSM 5692
Source: RegPrecise 3
Regulator type: Transcription factor
Regulation mode: repressor
Size: 3 genes in 1 operons
Method: comparative genomics reconstruction; positions are relative to the first gene's start codon
Biological process: Lactate utilization
Effector: L-lactate
Regulator family: GntR/Others
Regulator locus tag: Dret_0156
Regulog: LldR - Desulfovibrionales

Regulated operons:
Operon lldR-lldD-lldX
  Site: CATTGGTAGGACCAATT at -35 (score 5.9)
  lldR (Dret_0156): Lactate-responsive regulator LldR, GntR family
  lldD (Dret_0157): L-lactate dehydrogenase, FMN-dependent
  lldX (Dret_0158): predicted lactate permease, DUF81 family
